Target: UBE2I
Organism: Homo sapiens
Identifier: P63279
Protein name: SUMO-conjugating enzyme UBC9

Regulation collected from pathway and interaction resources:
1. UBE2I (SUMO-conjugating enzyme UBC9) acts on UBE2I [BioGRID, HINT, HPRD, HPRD-phos, Lit-BM-17, SPIKE; PMID 8668125, 18691969, 20061386, 20077568, 21139563, 25918163, 26524494, 31575873, 32929246, 8610150, 8940097, 20936779, 21988832]
2. HIPK2 (Homeodomain-interacting protein kinase 2) acts on UBE2I [HINT, HPRD, IntAct, Lit-BM-17, PhosphoPoint, SPIKE; PMID 14609633, 15896780, 15958389, 10535925, 19549727, 20936779, 16713569]
3. AR (Androgen receptor) activates UBE2I [BioGRID, CancerCellMap, Cui2007, DIP, HINT, HPRD, InnateDB, Lit-BM-17, NetPath, SPIKE, Wang; PMID 22829593, 10383460, 19692572, 8798622, 12764129]
4. CDK1 (Cyclin-dependent kinase 1) activates UBE2I [PhosphoSite, REACH, RLIMS-P, SIGNOR, iPTMnet; PMID 22407595, 22509284, 29166606, 24953629]
5. MAP3K1 (Mitogen-activated protein kinase kinase kinase 1) acts on UBE2I [Lit-BM-17, NetPath, PhosphoPoint; PMID 21336309, 9563508]
6. RIPK2 (Receptor-interacting serine/threonine-protein kinase 2) acts on UBE2I [HPRD, PhosphoPoint, SPIKE; PMID 16189514, 16713569]
7. PCGF2 (Polycomb group RING finger protein 2) inhibits UBE2I [SIGNOR; PMID 18211895]
8. RPS27A+UBA1 complex activates UBE2I [SIGNOR; PMID 34199813]
9. RPS27A+UBA6 complex activates UBE2I [SIGNOR; PMID 34199813]
10. UBA1+UBA52 complex activates UBE2I [SIGNOR; PMID 34199813]
11. UBA1+UBB complex activates UBE2I [SIGNOR; PMID 34199813]
12. UBA1+UBC complex activates UBE2I [SIGNOR; PMID 34199813]
13. UBA52+UBA6 complex activates UBE2I [SIGNOR; PMID 34199813]
14. UBA6+UBB complex activates UBE2I [SIGNOR; PMID 34199813]
15. UBA6+UBC complex activates UBE2I [SIGNOR; PMID 34199813]
16. Signalling regulators without a cited paper, each activates UBE2I: DYRK2, MAP2K4, STK17A [Wang]; MAPKAPK5 [PhosphoNetworks, Wang]
17. ESR1 (Estrogen receptor) induces transcription of UBE2I [ExTRI, NTNU.Curated, PAZAR, DoRothEA confidence D; PMID 24086615]
18. WT1 (Wilms tumor protein) represses transcription of UBE2I [RegNetwork, TRED, TRRUST, DoRothEA confidence A; PMID 8798754]
19. hsa-miR-125b targets the mRNA of UBE2I [miRecords; PMID 18056640]
20. hsa-miR-214 targets the mRNA of UBE2I [miRTarBase; PMID 23187003]
21. hsa-miR-30c targets the mRNA of UBE2I [miRTarBase, miRecords; PMID 19223510]
22. hsa-miR-30e-5p;hsa-miR-30e targets the mRNA of UBE2I [miRTarBase; PMID 19223510]
23. Small molecules without a cited paper, each acts on UBE2I: 60838 [CancerDrugsDB]
24. Sumoylation at Lys14 by UBE2I [HPRD; PMID 18691969]
25. Phosphorylation at Ser71 by CDK1 [PhosphoSite, REACH, RLIMS-P; PMID 24953629]
26. Binding partners, no direction known: APEX1 [HPRD, SPIKE; PMID 12110916, 16713569]; ARK2N [HPRD, SPIKE; PMID 16189514, 16713569]; ATF2 [HPRD, Lit-BM-17, SPIKE; PMID 9488727, 16713569]; ATF7IP [SPIKE; PMID 20936779]; ATXN1 [HPRD, IntAct, SPIKE; PMID 16713569, 32814053]; BLMH [HPRD, SPIKE; PMID 9855622, 16713569]; CASP8AP2 [HINT, Lit-BM-17, SPIKE; PMID 15561718, 19549727, 20936779]; CBS [HINT, Lit-BM-17; PMID 17087506, 35914814]; CBX4 [HPRD, SPIKE; PMID 12679040, 16713569]; CDKN2A [BioGRID, SPIKE; PMID 15876874, 16915296]; CDKN2A [BioGRID, SPIKE; PMID 15876874, 16915296]; CEBPE [HPRD, InnateDB, Lit-BM-17; PMID 15588942]; CHD3 [HPRD, SPIKE; PMID 14609633, 16713569]; CHMP4B [HINT, HPRD, SPIKE; PMID 16730941, 16189514, 16713569]; CREB1 [SPIKE; PMID 20936779]; CREBBP [BioGRID, HINT; PMID 22227369, 23395904, 28630323, 28680062]; DACH1 [HINT, HPRD, Lit-BM-17, SPIKE; PMID 11025202, 16189514, 16713569]; DNMT3A [HINT, HPRD, SPIKE; PMID 14752048, 22162396, 16713569]; DNMT3B [HPRD, Lit-BM-17, SPIKE; PMID 11735126, 16713569]; ELK1 [BioGRID, HINT, HPRD, IntAct, SPIKE; PMID 12887893, 17036045, 23395904]; EP300 [HINT, HPRD, SPIKE; PMID 12718889, 8824223, 16713569]; ESR1 [BioGRID, HINT, HPRD, Lit-BM-17; PMID 15961505, 15666801]; ETS1 [HPRD, Lit-BM-17, SPIKE; PMID 9333025, 16713569]; ETV6 [DIP, HINT, HPRD, Lit-BM-17, SPIKE; PMID 10377438, 16713569]; EXOSC9 [Lit-BM-17, SPIKE; PMID 19549727, 20936779]; FAS [BioGRID, HINT, HPRD, Lit-BM-17, SPIKE; PMID 9257699, 8940097, 16713569]; FHIT [HPRD, Lit-BM-17, SPIKE; PMID 11085938, 16713569]; FMR1 [BioGRID, HPRD, Lit-BM-17, SPIKE; PMID 11367701, 26496610, 16713569]; GFI1 [HINT, InnateDB; PMID 17636019, 19506020]; GLUL [SPIKE; PMID 20936779]
27. Binding partners, no direction known: GMEB1 [HINT, HPRD; PMID 11812797]; GOLGB1 [SPIKE; PMID 20936779]; HDAC4 [HINT, Lit-BM-17, Wang; PMID 11451954, 16166628, 17491593, 18691969, 23417673]; HGS [HPRD, SPIKE; PMID 16189514, 16713569]; HIPK1 [SPIKE; PMID 20936779]; HIPK3 [SPIKE; PMID 20936779]; HNF4A [BioGRID, HINT, HPRD, Lit-BM-17; PMID 22505616, 15604093]; HNRNPC [HPRD, SPIKE; PMID 16189514, 16713569]; HNRNPD [HPRD, Lit-BM-17, SPIKE; PMID 12674497, 17145710]; HNRNPK [HPRD, SPIKE; PMID 16189514, 16713569]; IKZF1 [HINT, HPRD, SPIKE; PMID 30217970, 16189514, 16713569]; IKZF3 [HPRD, SPIKE; PMID 16189514, 16713569]; IPO13 [HINT, HPRD, IntAct, Lit-BM-17; PMID 11447110, 21139563, 23435562]; KCNK1 [HINT, HPRD; PMID 15820677, 20498050]; LMNA [HINT, HPRD, Lit-BM-17; PMID 16248985, 19596686]; MAPK1IP1L [HPRD, SPIKE; PMID 16189514, 16713569]; MEF2A [DIP, Lit-BM-17; PMID 19684601]; NFKBIA [BioGRID, HINT, Lit-BM-17; PMID 9734360, 23601649, 9409737]; NR3C1 [HPRD, SPIKE; PMID 11812797, 16713569]; NR5A2 [HINT, SPIKE; PMID 17036045, 19692572]; NRAS [Cui2007, Wang]; NUDCD3 [HPRD, SPIKE; PMID 16189514, 16713569]; PARP1 [HINT, Lit-BM-17; PMID 15561718, 19596686, 23871147, 9197546]; PDLIM7 [HPRD, SPIKE; PMID 16189514, 16713569]; PEBP1 [Cui2007, Wang]; PHC1 [HPRD, SPIKE; PMID 16189514, 16713569]; PIAS1 [BioGRID, HINT, HPRD, InnateDB, Lit-BM-17, SPIKE; PMID 19965618, 25050850, 888800000639, 11583632, 11867732, 12177000, 12356736, 14609633, 15561718, 16148010, 19692572, 22661230, 25557546, 30217970, 30297842, 34187905, 12764129, 20936779, 16713569]; PIAS2 [BioGRID, HINT, HPRD, InnateDB, IntAct, Lit-BM-17, SPIKE; PMID 12764129, 11867732, 14609633, 16148010, 12177000, 16189514, 19549727, 20936779, 21988832, 25416956, 25409927, 16713569]; PIAS3 [Lit-BM-17, SPIKE; PMID 20936779, 21988832]; PIAS4 [BioGRID, HINT, Lit-BM-17; PMID 16371476, 12727872, 20696768, 22661230, 21988832]
28. Binding partners, no direction known: PML [BioGRID, HINT, Lit-BM-17; PMID 15809060, 29535160, 12641448, 15561718, 17081986, 18691969, 22155184, 27903803, 29599493, 29773808, 30292834, 30935967, 32001251, 35667129, 9885291, 21988832, 27030546]; PRKRA [Lit-BM-17, SPIKE; PMID 22214662, 18624398]; PRPF40A [HPRD, SPIKE; PMID 15231748, 16713569]; PTEN [BioGRID, HPRD; PMID 12620973, 22713753]; RAD51 [DIP, HINT, HPRD, Lit-BM-17, MPPI, SPIKE; PMID 8921390, 10666456, 35061896, 8610150, 16713569]; RAD52 [DIP, HINT, HPRD, MPPI; PMID 8921390, 10666456]; RAD54B [HPRD, SPIKE; PMID 16189514, 16713569]; RANBP2 [ELM, HINT, HPRD, IntAct, Lit-BM-17, SPIKE, Wang; PMID 16194093, 20797634, 24782567, 25218447, 11709548, 11792325, 12192048, 15378033, 15608651, 15931224, 17353931, 19785004, 22194619, 22464730, 26496610, 33961781, 35271311, 20936779, 26261240, 16713569]; RNF111 [IntAct, Lit-BM-17, SPIKE; PMID 19549727, 20936779, 25416956]; RNF115 [BioGRID, HINT; PMID 28122985, 18819927]; RNF4 [Lit-BM-17, SPIKE; PMID 19549727, 20936779]; RWDD3 [HINT, IntAct, SPIKE; PMID 17956732, 25918163]; SAE1 [HINT, InnateDB, IntAct, SPIKE; PMID 12641448, 15229330, 17353931, 19250909, 23601649, 25412743, 26496610, 33961781, 35271311, 12764129]; SALL1 [HPRD, Lit-BM-17, SPIKE; PMID 12200128, 16713569]; SATB1 [HINT, HPRD, Lit-BM-17, SPIKE; PMID 15561718, 18408014, 20351170, 16189514, 16713569]; SCNN1A [HPRD, SPIKE; PMID 14556380, 16713569]; SETDB1 [Lit-BM-17, SPIKE; PMID 19549727, 20936779]; SETX [HINT, SPIKE; PMID 24244371, 20936779]; SHOC2 [Cui2007, Wang]; SIAH1 [HINT, Lit-BM-17, SPIKE; PMID 17533377, 9334332, 16713569]; SIAH2 [HINT, Lit-BM-17, SPIKE; PMID 17533377, 9334332, 21988832, 16713569]; SKIL [HPRD, SPIKE; PMID 15231748, 16713569]; SLC2A1 [HINT, HPRD, SPIKE; PMID 10655495, 11842083, 16713569]; SLC2A4 [HPRD, SPIKE; PMID 11842083, 16713569]; SNIP1 [HPRD, SPIKE; PMID 15231748]; SOX10 [HINT, HPRD, Lit-BM-17, SPIKE; PMID 16494873, 29295999]; SP100 [HINT, HPRD, Lit-BM-17, SPIKE; PMID 17491593, 18538659, 18691969, 20805487, 28620180, 32001251, 20936779]; SPECC1L [SPIKE; PMID 20936779]; SREBF1 [HPRD, SPIKE; PMID 12615929, 16713569]; SREBF2 [BioGRID, HPRD, SPIKE; PMID 12615929, 16713569]
29. Binding partners, no direction known: STAT1 [HPRD, InnateDB, SPIKE; PMID 12356736, 12764129, 16713569]; SUMO2 [BioGRID, HINT, HPRD, IntAct, Lit-BM-17, SPIKE; PMID 30201799, 11451954, 16524884, 17491593, 17938407, 21949651, 22194619, 22578841, 23871147, 24969970, 26524494, 28784659, 30574775, 31056421, 32786267, 33961781, 12924945, 16620772, 26496610, 16713569]; SUMO3 [HINT, HPRD, IntAct, Lit-BM-17, SPIKE; PMID 11451954, 16524884, 17353931, 21518904, 21949651, 33961781, 12924945, 16620772, 16713569]; TCF3 [HPRD, Lit-BM-17; PMID 10497239]; TDP2 [HPRD, SPIKE; PMID 14609633, 16713569]; TFAP2A [HINT, IntAct, Lit-BM-17, SPIKE; PMID 12072434, 24835590, 17145710]; TNFRSF1A [CancerCellMap, HPRD, Lit-BM-17, NetPath, SPIKE; PMID 9563508, 16713569]; TOP1 [HINT, HPRD, SPIKE; PMID 10759568, 23601649, 16713569]; TOP2B [HINT, Lit-BM-17; PMID 10862613, 15561718]; TOPORS [HINT, HPRD, Lit-BM-17, SPIKE; PMID 14516784, 16122737, 16713569]; TP63 [BioGRID, HINT, Lit-BM-17; PMID 15611636, 15539951]; TRAF3 [HINT, Lit-BM-17; PMID 24260396]; TRAF4 [HINT, HPRD, SPIKE; PMID 12023963, 16713569]; TRIM27 [Lit-BM-17, SPIKE; PMID 19549727, 20972456]; TRIM29 [HPRD, SPIKE; PMID 16189514, 16713569]; TRIM63 [HPRD, SPIKE; PMID 11927605, 16713569]; UBA2 [BioGRID, HINT, HPRD, InnateDB, IntAct, SPIKE; PMID 28165030, 12641448, 17353931, 17643372, 18691969, 19250909, 21518904, 23601649, 25412743, 26496610, 31575873, 33961781, 9920803, 16455490, 12764129]; UBE2K [BioGRID, HINT; PMID 15723079, 18691969, 21098080, 21139563, 29773808]; UCHL1 [HINT, HPRD, SPIKE; PMID 12082530, 17145710]; UNC119 [HPRD, SPIKE; PMID 16169070, 16713569]; WRN [SPIKE; PMID 10806190]; WT1 [HPRD, Lit-BM-17, SPIKE; PMID 8798754, 16713569]; ZBED1 [HINT, HPRD, SPIKE; PMID 27068747, 16189514, 16713569]; ZBTB16 [HINT, Lit-BM-17; PMID 14527952, 17498654]; ZMYM2 [SPIKE; PMID 20936779]; ZNF106 [SPIKE; PMID 20936779]; ZNF451 [DIP, HINT, HPRD, IntAct, Lit-BM-17, SPIKE; PMID 26524493, 18656483, 26524494, 16189514, 20936779, 21516116, 31515488, 16713569]; ZNF646 [HPRD, SPIKE; PMID 16189514, 16713569]

Intercellular roles and location: intracellular
SIGNOR pathways: EBV infection
NetPath pathways: Androgen receptor (AR); Transforming growth factor beta (TGF-beta) receptor; Tumor necrosis factor (TNF) alpha